EC 1.8.1.2: assimilatory sulfite reductase (NADPH) (BRENDA) (part 1 of 2)
Synonyms: coenzyme F420-dependent sulfite reductase, CysIJ, desulforubidin, Fsr, H2S-NADP oxidoreductase, NADPH-dependent sulfite reductase, NADPH-sulfite reductase, reductase, sulfite (reduced nicotinamide adenine dinucleotide phosphate), SIR, SIR-FP, SIR-HP, SIRHP, sulfite reductase, sulfite reductase hemo-subunit
KEGG pathways: Microbial metabolism in diverse environments; Nitrogen metabolism; Sulfur metabolism
MetaCyc pathways: alkylnitronates degradation; assimilatory sulfate reduction I; assimilatory sulfate reduction III; nitrate reduction V (assimilatory)
BRENDA pathways: sulfate reduction

Hatefi, Y.; Stiggall, D.L. Metal-containing flavoprotein dehydrogenases (1976), The Enzymes, 3rd Ed. (Boyer, P. D. , ed. ), 13, 175-297.
Organisms: Escherichia coli, Neurospora crassa, Saccharomyces cerevisiae, Salmonella enterica subsp. enterica serovar Typhimurium
Substrates and products: hydroxylamine + NADPH -> ammonia + NADP+ [Escherichia coli]; transfer of hydrogen from NADPH to 3-acetylpyridineadenine dinucleotide phosphate [Salmonella enterica subsp. enterica serovar Typhimurium, Escherichia coli, Saccharomyces cerevisiae]; reduction of sulfite, nitrite, and hydroxylamine by NADPH requires catalytic activities of both subunits, reduction of sulfite, nitrite, and hydroxylamine by methyl viologen requires hemoprotein subunit [Salmonella enterica subsp. enterica serovar Typhimurium, Escherichia coli, Saccharomyces cerevisiae]; reactions of FMN depleted enzyme [Salmonella enterica subsp. enterica serovar Typhimurium, Escherichia coli, Saccharomyces cerevisiae]; reactions catalyzed by flavoprotein subunit alone: transfer of electrons from NADPH to cytochrome c, ferricyanide, dichlorphenolindophenol, menadione, FMN, FAD, O2 [Salmonella enterica subsp. enterica serovar Typhimurium, Escherichia coli, Saccharomyces cerevisiae]; nitrite + NADPH -> ammonia + NADP+ [Salmonella enterica subsp. enterica serovar Typhimurium, Escherichia coli, Saccharomyces cerevisiae, Neurospora crassa]; sulfite + NADPH -> sulfide + NADP+ + H2O (reduction of sulfite by reduced methyl viologen is catalyzed by hemoprotein subunit alone) [Salmonella enterica subsp. enterica serovar Typhimurium, Escherichia coli, Saccharomyces cerevisiae]
Inhibitors (-): arsenite [Escherichia coli, Saccharomyces cerevisiae]; CN- [Escherichia coli, Neurospora crassa, Saccharomyces cerevisiae, Salmonella enterica subsp. enterica serovar Typhimurium]; CO [Escherichia coli, Neurospora crassa, Saccharomyces cerevisiae, Salmonella enterica subsp. enterica serovar Typhimurium]; p-Mercuriphenylsulfonate (NADPH-dependent reactions) [Escherichia coli]; Sulfide (reduction of sulfite, nitrite, hydroxylamine by reduced methyl viologen) [Escherichia coli, Saccharomyces cerevisiae, Salmonella enterica subsp. enterica serovar Typhimurium]
KM: 0.0043-0.0074 mM for sulfite [Escherichia coli]; 0.005 mM for NADPH [Escherichia coli]
Subunits: dodecamer (alpha8,beta4, 8 * 58000-60000 + 4 * 54000-57000, sedimentation under denaturing conditions) [Escherichia coli]; dissociation of enzyme by 5 m urea into flavoprotein octamer and hemoprotein monomers [Escherichia coli]

Coves, J.; Niviere, V.; Eschenbrenner, M.; Fontecave, M. NADPH-Sulfite reductase from Escherichia coli. A flavin reductase participating in the generation of the free radical of ribonucleotide reductase (1993), J. Biol. Chem., 268, 18604-18609.
Organisms: Escherichia coli
Natural substrates and products: can generate tyrosil radicals e.g. for transfer of electrons to the iron center of metR2, small subunit of ribonucletide reductase

Ostrowski, J.; Barber, M.J.; Rueger, D.C.; Miller, B.E.; Siegel, L.M.; Kredich, N.M. Characterization of the flavoprotein moieties of NADPH-sulfite reductase from Salmonella typhimurium and Escherichia coli. Physicochemical and catalytic properties, amino acid sequence deduced from DNA sequence of cysJ, and comparison with NADPH-cytochrome P-450 reductase (1989), J. Biol. Chem., 264, 15796-15808.
Organisms: Escherichia coli, Salmonella enterica subsp. enterica serovar Typhimurium
Reaction and mechanism: hydrogen sulfide + 3 NADP+ + 3 H2O = sulfite + 3 NADPH + 3 H+ (electron flow sequence: NADPH-FAD-FMN) [Salmonella enterica subsp. enterica serovar Typhimurium, Escherichia coli]
Substrates and products: transfer of hydrogen from NADPH to 3-acetylpyridineadenine dinucleotide phosphate [Salmonella enterica subsp. enterica serovar Typhimurium, Escherichia coli]; reduction of sulfite, nitrite, and hydroxylamine by NADPH requires catalytic activities of both subunits, reduction of sulfite, nitrite, and hydroxylamine by methyl viologen requires hemoprotein subunit [Salmonella enterica subsp. enterica serovar Typhimurium, Escherichia coli]; reactions catalyzed by flavoprotein subunit alone: transfer of electrons from NADPH to cytochrome c, ferricyanide, dichlorphenolindophenol, menadione, FMN, FAD, O2 [Salmonella enterica subsp. enterica serovar Typhimurium, Escherichia coli]; nitrite + NADPH -> ammonia + NADP+ [Salmonella enterica subsp. enterica serovar Typhimurium, Escherichia coli]; sulfite + NADPH -> sulfide + NADP+ + H2O [Salmonella enterica subsp. enterica serovar Typhimurium, Escherichia coli]
Cofactors: flavin (4 FAD and 4 FMN per mol of enzyme) [Salmonella enterica subsp. enterica serovar Typhimurium, Escherichia coli]
kcat: values for reactions catalyzed by holoenzyme, hemoprotein subunit alone, and flavoprotein subunit alone with various electron acceptors [Salmonella enterica subsp. enterica serovar Typhimurium, Escherichia coli]
Specific activity: 81 µmol/min/mg [Salmonella enterica subsp. enterica serovar Typhimurium]
Subunits: dodecamer (alpha8,beta4, 8 * 58000-60000 + 4 * 54000-57000, sedimentation under denaturing conditions) [Escherichia coli]
Molecular weight: 488000 Da (sedimentation under nondenaturing conditions) [Salmonella enterica subsp. enterica serovar Typhimurium]

Young, L.J.; Siegel, L.M. Activated conformers of Escherichia coli sulfite reductase heme protein subunit [published erratum appears in Biochemistry 1988 Dec 27;27(26):9226] (1988), Biochemistry, 27, 4991-4999.
Organisms: Escherichia coli
Cofactors: heme siroheme

McRee, D.E.; Richardson, D.C.; Richardson, J.S.; Siegel, L.M. The heme and Fe4S4 cluster in the crystallographic structure of Escherichia coli sulfite reductase (1986), J. Biol. Chem., 261, 10277-10281.
Organisms: Escherichia coli
Cofactors: heme
Metals and ions: Iron-sulfur cluster (4Fe-4S, 4 mol per tetramer of hemoprotein subunit, bound to hemoprotein subunit)
Crystal structure: hemoprotein subunit; x-ray structure of hemoprotein subunit

Kobayashi, K.; Yoshimoto, A. Studies on yeast sulfite reductase. V. Effects of ionic strength on enzyme activities (1982), Biochim. Biophys. Acta, 709, 38-45.
Organisms: Saccharomyces cerevisiae
Inhibitors (-): Low ionic strength (NADPH-dependent activities)
Stability: low ionic strength such as 0.01 M phosphate buffer destroys NADPH-dependent activities

Kobayashi, K.; Yoshimoto, A. Studies on yeast sulfite reductase. VI. Use of the effects of ionic strength as a probe for enzyme structure and mechanism (1982), Biochim. Biophys. Acta, 709, 46-52.
Organisms: Saccharomyces cerevisiae
Molecular weight: 300000 Da (gel filtration, sedimentation analysis at low ionic strength, dissociated); 650000 Da (gel filtration, sedimentation analysis)
Stability: low ionic strength such as 0.01 M phosphate buffer destroys NADPH-dependent activities

Kobayashi, K.; Yoshimoto, A. Studies on yeast sulfite reductase. IV. Structure and steady-state kinetics (1982), Biochim. Biophys. Acta, 705, 348-356.
Organisms: Saccharomyces cerevisiae
Reaction and mechanism: hydrogen sulfide + 3 NADP+ + 3 H2O = sulfite + 3 NADPH + 3 H+ (ping-pong mechanism)
Cofactors: flavin (2 FAD and 2 FMN per mol of enzyme); heme
Inhibitors (-): NADP+ (competitive to NADPH, noncompetitive to sulfite)
KM: 0.01 mM for NADPH; 0.012-0.017 mM for sulfite
Subunits: tetramer (alpha2,beta2, 2 * 116000 + 2 * 167000, SDS-PAGE)
Molecular weight: 116000 Da (alpha2,beta2, 2 * 116000 + 2 * 167000, SDS-PAGE); 167000 Da (alpha2,beta2, 2 * 116000 + 2 * 167000, SDS-PAGE); 604000 Da (gel filtration)

Siegel, L.M.; Rueger, D.C.; Barber, M.J.; Krueger, R.J.; Orme-Johnson, N.R.; Orme-Johnson, W.H. Escherichia coli sulfite reductase hemoprotein subunit. Prosthetic groups, catalytic parameters, and ligand complexes (1982), J. Biol. Chem., 257, 6343-6350.
Organisms: Escherichia coli
Substrates and products: hydroxylamine + NADPH -> ammonia + NADP+; reduction of sulfite, nitrite, and hydroxylamine by NADPH requires catalytic activities of both subunits, reduction of sulfite, nitrite, and hydroxylamine by methyl viologen requires hemoprotein subunit; nitrite + NADPH -> ammonia + NADP+ (NADPH can be replaced by reduced methyl viologen, the latter reaction is catalyzed by hemoprotein subunit alone); sulfite + NADPH -> sulfide + NADP+ + H2O (NADPH can be replaced by reduced methyl viologen)
Cofactors: heme (hemoprotein subunit contains one siroheme and one Fe4S4 center per polypeptide)
Metals and ions: Iron-sulfur cluster (hemoprotein subunit contains one siroheme and one Fe4S4 center per polypeptide, heme is in high spin Fe3+ state)
Inhibitors (-): CN-; CO
KM: 0.012-0.017 mM for sulfite; 0.8-1.5 mM for nitrite; 4.5-10.5 mM for hydroxylamine

Dott, W.; Truper, H.G. Sulfite formation by wine yeasts III. Properties of sulfite reductase. (1976), Arch. Microbiol., 108, 99-104.
Organisms: Saccharomyces bayanus, Saccharomyces cerevisiae
Protein: var. ellipsoideus [Saccharomyces cerevisiae]
Substrates and products: sulfite + NADPH -> sulfide + NADP+ + H2O (sole compound reduced) [Saccharomyces cerevisiae, Saccharomyces bayanus]
Inhibitors (-): CN- [Saccharomyces bayanus, Saccharomyces cerevisiae]; CO [Saccharomyces bayanus, Saccharomyces cerevisiae]
KM: 0.6 mM for sulfite [Saccharomyces cerevisiae]; 2 mM for sulfite [Saccharomyces bayanus]
Specific activity: 52 µmol/min/mg [Saccharomyces bayanus]
Purification: partial [Saccharomyces bayanus]; var. ellipsoideus (partial) [Saccharomyces cerevisiae]

Murphy, M.J.; Siegel, L.M.; Kamin, H. Reduced nicotinamide adenine dinucleotide phosphate-sulfite reductase of enterobacteria. VI. The reaction of carbon monoxide with the Escherichia coli holoenzyme, the hemoprotein, and free siroheme (1974), J. Biol. Chem., 249, 1610-1614.
Organisms: Escherichia coli
Inhibitors (-): CO binding to siroheme

Siegel, L.M.; Davis, P-S. Reduced nicotinamide adenine dinucleotide phosphate-sulfite reductase of enterobacteria. IV. The Escherichia coli hemoflavoprotein: subunit structure and dissociation into hemoprotein and flavoprotein components (1974), J. Biol. Chem., 249, 1587-1598.
Organisms: Escherichia coli
Subunits: dodecamer (SDS-PAGE); dodecamer (alpha8,beta4, 8 * 58000-60000 + 4 * 54000-57000, sedimentation under denaturing conditions); dissociation of enzyme by 5 m urea into flavoprotein octamer and hemoprotein monomers
Storage: -15°C, reduced hemoprotein subunit or reduced flavoprotein subunit
Renaturation: mixing isolated hemoprotein and flavoprotein in appropriate proportions reconstituts activity

Faeder, E.J.; Davis, P.S.; Siegel, L.M. Reduced nicotinamide adenine dinucleotide phosphate-sulfite reductase of enterobacteria. V. Studies with the Escherichia coli hemoflavoprotein depleted of flavin mononucleotide: distinct roles for the flavin adenine dinucleotide and flavin mononucleotide prosthetic groups in catalysis (1974), J. Biol. Chem., 249, 1599-1609.
Organisms: Escherichia coli
Reaction and mechanism: hydrogen sulfide + 3 NADP+ + 3 H2O = sulfite + 3 NADPH + 3 H+ (mechanism of electron transfer)
Purification: preparation of FMN depleted enzyme

Siegel, L.M.; Davis, P.S.; Kamin, H. Reduced nicotinamide adenine dinucleotide phosphate-sulfite reductase of enterobacteria. 3. The Escherichia coli hemoflavoprotein: catalytic parameters and the sequence of electron flow (1974), J. Biol. Chem., 249, 1572-1586.
Organisms: Escherichia coli
Reaction and mechanism: hydrogen sulfide + 3 NADP+ + 3 H2O = sulfite + 3 NADPH + 3 H+ (mechanism of electron transfer)
Natural substrates and products: sulfite + NADPH + H+ -> sulfide + NADP+ + H2O (no physiological nitrite reductase)
Substrates and products: hydroxylamine + NADPH -> ammonia + NADP+ (NADPH can be replaced by reduced methyl viologen); transfer of hydrogen from NADPH to 3-acetylpyridineadenine dinucleotide phosphate; reactions catalyzed by flavoprotein subunit alone: transfer of electrons from NADPH to cytochrome c, ferricyanide, dichlorphenolindophenol, menadione, FMN, FAD, O2; NADP+ + reduced methyl viologen -> NADPH + oxidized methyl viologen; nitrite + NADPH -> ammonia + NADP+; sulfite + NADPH -> sulfide + NADP+ + H2O (NADPH can be replaced by reduced methyl viologen)
Cofactors: flavin (treatment with p-chloromercuriphenylsulfonate causes dissociation of FMN but retetion of FAD and heme)
Inhibitors (-): arsenite; Br-; Cl-; CN-; CO; F-; NADP+ (NADPH-dependent activities); NO3-; p-Mercuriphenylsulfonate; SCN-; sulfate
KM: 0.0043-0.0074 mM for sulfite; 0.8-1.5 mM for nitrite; 4.5-10.5 mM for hydroxylamine
kcat: 1.25 s-1 for NADPH (cosubstrate O2); 30-40 s-1 for sulfite (cosubstrate NADPH); 43.3-51.7 s-1 for nitrite (cosubstrate NADPH); 65 s-1 for sulfite (cosubstrate reduced methyl viologen); 98.3-217 s-1 for hydroxylamine (cosubstrate NADPH); 158 s-1 for NADPH (cosubstrate 3-acetylpyridineadenine dinucleotide phosphate); 172 s-1 for NADPH (cosubstrate FMN); 318 s-1 for NADPH (cosubstrate cytochrome c); 462 s-1 for NADPH (cosubstrate dichlorphenolindophenol); 468 s-1 for NADPH (cosubstrate ferricyanide); 605 s-1 for NADP+; 605 s-1 for reduced methyl viologen
pH optimum: 7.9 (sulfite); 8.6 (nitrite); 9.5 (hydroxylamine)

Murphy, M.J.; Siegel, L.M. Siroheme and sirohydrochlorin. The basis for a new type of porphyrin-related prosthetic group common to both assimilatory and dissimilatory sulfite reductases (1973), J. Biol. Chem., 248, 6911-6919.
Organisms: Desulfotomaculum nigrificans
Cofactors: heme siroheme

Murphy, M.J.; Siegel, L.M.; Kamin, H. Reduced nicotinamide adenine dinucleotide phosphate-sulfite reductase of enterobacteria. II. Identification of a new class of heme prosthetic group: an iron-tetrahydroporphyrin (isobacteriochlorin type) with eight carboxylic acid groups (1973), J. Biol. Chem., 248, 2801-2814.
Organisms: Escherichia coli
Cofactors: flavin; heme tetrahydroporphyrin of isobacteriochlorin type with eight carboxylic side chains

Siegel, L.M.; Murphy, M.J.; Kamin, H. Reduced nicotinamide adenine dinucleotide phosphate-sulfite reductase of enterobacteria. I. The Escherichia coli hemoflavoprotein: molecular parameters and prosthetic groups (1973), J. Biol. Chem., 248, 251-264.
Organisms: Escherichia coli
Metals and ions: Iron-sulfur cluster (hemoprotein subunit contains one siroheme and one Fe4S4 center per polypeptide, heme is in high spin Fe3+ state)
Inhibitors (-): CN-; CO
Specific activity: 2.73-2.87 µmol/min/mg
Molecular weight: 670000 Da (sedimentation equilibrium centrifugation, sedimentation and diffusion coefficients)
Storage: -15°C, 0.05 M potassium phosphate buffer pH 7.7, 0.1 mM EDTA, 2 years stable; 4°C, 0.05 M potassium phosphate buffer pH 7.7, 0.1 mM EDTA, 1 month stable

Siegel, L.M.; Kamin, H. TPNH-Sulfite reductase (Escherichia coli) (1971), Methods Enzymol., 17B, 539-545.
Organisms: Escherichia coli
Substrates and products: hydroxylamine + NADPH -> ammonia + NADP+; reactions catalyzed by flavoprotein subunit alone: transfer of electrons from NADPH to cytochrome c, ferricyanide, dichlorphenolindophenol, menadione, FMN, FAD, O2; nitrite + NADPH -> ammonia + NADP+; sulfite + NADPH -> sulfide + NADP+ + H2O
Inhibitors (-): arsenite; CN-; CO; NADP+ (NADPH-dependent activities); p-Mercuriphenylsulfonate (NADPH-dependent reactions)
Ki: 0.006-0.009 mM for cyanide; 0.08-0.12 mM for arsenite
KM: 0.0043-0.0074 mM for sulfite; 0.018 mM for NADPH
kcat: 30-40 s-1 for sulfite (cosubstrate NADPH); 43.3-51.7 s-1 for nitrite (cosubstrate NADPH); 98.3-217 s-1 for hydroxylamine (cosubstrate NADPH); 150 s-1 for FAD (cosubstrate NADPH)
Specific activity: 2.73-2.87 µmol/min/mg
pH optimum: 7.2 (electron donor NADPH)
Storage: -15°C, 0.05 M potassium phosphate buffer pH 7.7, 10 mM EDTA, at least 6 months

Yoshimoto, A.; Naiki, N.; Sato, R. Sulfite reductase (bakers¦ yeast) (1971), Methods Enzymol., 17B, 520-528.
Organisms: Saccharomyces cerevisiae
Natural substrates and products: sulfite + NADPH + H+ -> sulfide + NADP+ + H2O
Substrates and products: hydroxylamine + NADPH -> ammonia + NADP+; overview on assay methods; reactions catalyzed by flavoprotein subunit alone: transfer of electrons from NADPH to cytochrome c, ferricyanide, dichlorphenolindophenol, menadione, FMN, FAD, O2; NADP+ + ferrocytochrome c <=> NADPH + H+ + ferricytochrome c; nitrite + NADPH -> ammonia + NADP+; sulfite + NADPH -> sulfide + NADP+ + H2O
Cofactors: flavin (treatment with ammonium sulfate causes dissociation of FMN but retetion of FAD and heme)
Inhibitors (-): arsenite; CN- (severe inhibition of NADPH-sulfite,-nitrite,-hydroxylamine reductase, no inhibition of methyl viologen-sulfite reductase, small extent of inhibition of NADPH dependent reduction of cytochrome c, ferricyanide, quinones etc.); NADP+ (NADPH-dependent activities); p-chloromercuribenzoate (NADPH-dependent activities); Sulfide (reduction of sulfite, nitrite, hydroxylamine by reduced methyl viologen)
KM: 0.012-0.017 mM for sulfite; 0.018 mM for NADPH (reduction of cytochrome c); 0.021 mM for NADPH (reduction of sulfite); 0.06 mM for cytochrome c; 0.8-1.5 mM for nitrite; 4.5-10.5 mM for hydroxylamine
Localisation: soluble
Molecular weight: 350000 Da (calculation from FAD and FMN content, sedimentation coefficient)
pH optimum: 7-7.5 (NADPH-sulfite reductase); 7.5-7.9 (NADPH-cytochrome c reductase); 7.7-8.5 (methyl viologen-sulfite reductase)
Stability: low ionic strength such as 0.01 M phosphate buffer destroys NADPH-dependent activities
Storage: -20°C, 0.3 M phosphate buffer pH 7.3, 1 year stable stable; 4°C, 0.3 M phosphate buffer pH 7.3, 1 week stable
Organic solvents: Acetone (inactivation); Ethanol (inactivation)

Hoeksema, W.D.; Schoenhard, D.E. Characterization of a thermolabile sulfite reductase from Salmonella pullorum (1971), J. Bacteriol., 108, 154-158.
Organisms: Salmonella enterica subsp. enterica serovar Pullorum
Thermal stability: 25 °C (stable at); 45 °C (instable at)

Yoshimoto, A.; Sato, R. Studies on yeast sulfite reductase. I. Purification and characterization (1968), Biochim. Biophys. Acta, 153, 555-575.
Organisms: Saccharomyces cerevisiae
Substrates and products: hydroxylamine + NADPH -> ammonia + NADP+; reactions catalyzed by flavoprotein subunit alone: transfer of electrons from NADPH to cytochrome c, ferricyanide, dichlorphenolindophenol, menadione, FMN, FAD, O2; nitrite + NADPH -> ammonia + NADP+; sulfite + NADPH -> sulfide + NADP+ + H2O (NADPH can be replaced by reduced methyl viologen); sulfite + NADPH -> sulfide + NADP+ + H2O (benzyl viologen)
Inhibitors (-): 2'-AMP (NADPH-sulfite reductase and NADPH-cytochrome c reductase); arsenite; CN- (only when added with NADPH prior to substrate, sulfite prevents NADPH-reduced form from irreversible conversion by CN-; severe inhibition of NADPH-sulfite,-nitrite,-hydroxylamine reductase, no inhibition of methyl viologen-sulfite reductase, small extent of inhibition of NADPH dependent reduction of cytochrome c, ferricyanide, quinones etc.); NADP+ (NADPH-dependent activities); p-chloromercuribenzoate (NADPH-dependent activities)
KM: 0.012-0.017 mM for sulfite; 0.8-1.5 mM for nitrite; 4.5-10.5 mM for hydroxylamine
Specific activity: 1.85 µmol/min/mg
Localisation: soluble
Molecular weight: 350000 Da (calculation from FAD and FMN content, sedimentation coefficient)
pH optimum: 7-7.5 (NADPH-sulfite reductase); 7.5-7.9 (NADPH-cytochrome c reductase)
Storage: -20°C, 0.3 M phosphate buffer pH 7.3, 1 year stable stable; 4°C, 0.3 M phosphate buffer pH 7.3, 1 week stable

Yoshimoto, A.; Sato, R. Studies on yeast sulfite reductase. II. Partial purification and properties of genetically incomplete sulfite reductases (1968), Biochim. Biophys. Acta, 153, 576-588.
Organisms: Saccharomyces cerevisiae
Variants: 4 mutants blocked in sulfite reduction, 3 containing only FMN, 1 lacking both flavins
Purification: preparation of mutant form lacking FAD and hence with no NADPH-sulfite reductase activity but with methyl viologen-sulfite reductase activity

Prabhakararao, K.; Nicholas, D.J.D. Sulphite reductase from bakers yeast: a haemoflavoprotein (1969), Biochim. Biophys. Acta, 180, 253-263.
Organisms: Saccharomyces cerevisiae
Substrates and products: reactions catalyzed by flavoprotein subunit alone: transfer of electrons from NADPH to cytochrome c, ferricyanide, dichlorphenolindophenol, menadione, FMN, FAD, O2
Inhibitors (-): 8-hydroxyquinoline; CO; Mepacrine; o-phenanthroline; p-chloromercuribenzoate (NADPH-dependent activities); SCN-
KM: 0.06 mM for FMN; 0.063 mM for FMN; 0.08 mM for FAD; 0.083 mM for FAD

Yoshimoto, A.; Sato, R. Studies on yeast sulfite reductase. 3. Further characterization (1970), Biochim. Biophys. Acta, 220, 190-205.
Organisms: Saccharomyces cerevisiae
Cofactors: flavin (treatment with ammonium sulfate causes dissociation of FMN but retetion of FAD and heme)
Inhibitors (-): Low ionic strength (NADPH-dependent activities)
Thermal stability: 50 °C (inactivation above)

Tei, H.; Murata, K.; Kimura, A. Molecular cloning of the cys genes (cysC, cysD, cysH, cysI, cysJ, and cysG) responsible for cysteine biosynthesis in Escherichia coli K-12 (1990), Biotechnol. Appl. Biochem., 12, 212-216.
Organisms: Escherichia coli
Cloning: alpha and beta subunits

Li, C.; Peck, H.D.; Przybyla, A.E. Cloning of the 3-phosphoadenylyl sulfate reductase and sulfite reductase genes from Escherichia coli K-12 (1987), Gene, 53, 227-234.
Organisms: Escherichia coli
Subunits: dodecamer SDS-PAGE
Cloning: alpha and beta subunits

McRee, D.E.; Richardson, D.C. Preliminary X-ray diffraction studies on the hemoprotein subunit of Escherichia coli sulfite reductase (1982), J. Mol. Biol., 154, 179-180.
Organisms: Escherichia coli
Crystal structure: hemoprotein subunit

Scott, A.I.; Irwin, A.J.; Siegel, L.M.; Schoolery, J.N. Sirohydrochlorin. Prosthetic group of sulfite and nitrite reductases and its role in the biosynthesis of vitamin B12 (1978), J. Am. Chem. Soc., 100, 7987-7994.
Organisms: Propionibacterium freudenreichii subsp. shermanii
Cofactors: heme siroheme

Arendsen, A.F.; Verhagen, M.F.J.M.; Wolbert, R.B.G.; Pierik, A.J.; Stams, A.J.M.; Jetten, M.S.M.; Hagen, W.R. The dissimilatory sulfite reductase from Desulfosarcina variabilis is a desulforubidin containing uncoupled metalated sirohemes and S = 9/2 iron-sulfur clusters (1993), Biochemistry, 32, 10323-10330.
Organisms: Desulfosarcina variabilis
Cofactors: heme (2 fully metallated sirohemes per mol of enzyme, S=9/2 EPR iron-sulfur cluster)
Metals and ions: Iron-sulfur cluster (S=9/2 EPR iron-sulfur cluster)
Subunits: hexamer (alpha2,beta2,gamma2, 2 * 50000 + 2 * 42000 + 2 * 12500, SDS-PAGE)
Molecular weight: 12500 Da (alpha2,beta2,gamma2, 2 * 50000 + 2 * 42000 + 2 * 12500, SDS-PAGE); 42000 Da (alpha2,beta2,gamma2, 2 * 50000 + 2 * 42000 + 2 * 12500, SDS-PAGE); 50000 Da (alpha2,beta2,gamma2, 2 * 50000 + 2 * 42000 + 2 * 12500, SDS-PAGE); 200000-208000 Da (gel filtration)

Coves, J.; Zeghouf, M.; Macherel, D.; Guigliarelli, B.; Asso, M.; Fontecave, M. Flavin mononucleotide-binding domain of the flavoprotein component of the sulfite reductase from Escherichia coli (1997), Biochemistry, 36, 5921-5928.
Organisms: Escherichia coli
Cloning: FMN-binding domain of flavoprotein component

Coves, J.; Lebrun, C.; Gervasi, G.; Dalbon, P.; Fontecave, M. Overexpression of the FAD-binding domain of the sulphite reductase flavoprotein component from Escherichia coli and its inhibition by iodonium diphenyl chloride (1999), Biochem. J., 342, 465-472.
Organisms: Escherichia coli
Inhibitors (-): iodonium diphenyl chloride (acts on NADPH- and FAD-binding domain of flavoprotein component)
Ki: 0.018 mM for iodonium diphenyl chloride
Cloning: NADPH- and FAD-binding domain of flavoprotein component

Willson, P.J.; Gerlach, G.F.; Klashinsky, S.; Potter, A.A. Cloning and characterization of the gene coding for NADPH-sulfite reductase hemoprotein from Actinobacillus pleuropneumoniae and use of the protein product as a vaccine (2001), Can. J. Vet. Res., 65, 206-212.
Organisms: Actinobacillus pleuropneumoniae
Cloning: homology to cysI of Escherichia coli, i.e. alpha subunit
Application: medicine (potential use of vaccine against Actinobacillus pleuropneumoniae infections)

Gaudu, P.; Fontecave, M. The NADPH:sulfite reductase of Escherichia coli is a paraquat reductase (1994), Eur. J. Biochem., 226, 459-463.
Organisms: Escherichia coli
Substrates and products: 1,1'-dimethyl-4,4'-bipyridinium dichloride + NADPH -> NADPH + oxidized 1,1'-dimethyl-4,4'-bipyridinium dichloride (i.e. paraquat, a herbicide); NADP+ + reduced methyl viologen -> NADPH + oxidized methyl viologen
KM: 0.07 mM for paraquat; 0.08 mM for NADPH

Eschenbrenner, M.; Coves, J.; Fontecave, M. NADPH-sulfite reductase flavoprotein from Escherichia coli: contribution to the flavin content and subunit interaction (1995), FEBS Lett., 374, 82-84.
Organisms: Escherichia coli
Subunits: alpha chain is composed of 2 distinct domains, one binding FAD and the other binding FMN, the FMN binding domains cooperate for a head-to-head subunit interaction

Gruez, A.; Pignol, D.; Zeghouf, M.; Coves, J.; Fontecave, M.; Ferrer, J.L.; Fontecilla-Camps, J.C. Four Crystal Structures of the 60 kDa Flavoprotein Monomer of the Sulfite Reductase Indicate a Disordered Flavodoxin-like Module (2000), J. Mol. Biol., 299, 199-212.
Organisms: Escherichia coli
Protein: cysJ (P38038)
Crystal structure: recombinant monomeric fragment of flavoprotein, having 3 domains and binding FAD and NADPH

Sohn, H.Y.; Kuriyama, H. Ultradian metabolic oscillation of Saccharomyces cerevisiae during aerobic continuous culture: hydrogen sulphide, a population synchronizer, is produced by sulphite reductase (2001), Yeast, 18, 125-135.
Organisms: Saccharomyces cerevisiae
Natural substrates and products: by production of the population synchronizer H2S involved in ultradian metabolic oscillation

Gruez, A.; Zeghouf, M.; Bertrand, J.; Eschenbrenner, M.; Coves, J.; Fontecave, M.; Pignol, D.; Fontecilla-Camps, J.C. The FNR-like domain of the Escherichia coli sulfite reductase flavoprotein component: crystallization and preliminary X-ray analysis (1998), Acta Crystallogr. Sect. D, 54, 135-136.
Organisms: Escherichia coli
Crystal structure: FNR-like domain of flavoprotein

Yin, L.J.; Lin, H.Y.; Jiang, S.T. Purification and characterization of Escherichia coli sulfite reductase and its application in surimi processing (2002), J. Food Sci., 67, 3329-3334.
Organisms: Escherichia coli
Substrates and products: sulfite + NADPH -> hydrogen sulfide + NADP+ + H2O
Cofactors: FMN; NADPH
Inhibitors (-): Ba2+; Ca2+ (strong inhibition); Cd2+; Co2+ (strong inhibition); Cu2+ (strong inhibition); Fe2+ (strong inhibition); Fe3+ (strong inhibition); Hg2+ (strong inhibition); iodoacetic acid; KCN (complete inhibition at 1 mM); Mn2+; inhibitory potency of metal ions, overview, no inhibition by Na+, K+, and Mg2+; NEM; PCMB (complete inhibition at 1 mM); PMSF; Zn2+
Specific activity: 10.02 µmol/min/mg (purified enzyme)
Molecular weight: 119000 Da (gel filtration)
pH optimum: 7.7
pH range: 6.5-8 (75% activity at pH 6.5 and pH 8.0)
Temperature optimum: 25 °C
pH stability: 6.5-8 (75% activity at pH 6.5 and pH 8.0 after 30 min at 25°C)
Purification: 579.5fold to homogeneity by ammoniums sulfate fractionation, DEAE ion exchange chromatography, and gel filtration
Application: nutrition (quality determination of surimi, purified enzyme increases the reactive SH and gel strength of surimi prepared from frozen mackerel, processing of surimi-based products)
Names used: NADPH-sulfite reductase; sulfite reductase

Johnson, E.F.; Mukhopadhyay, B. A new type of sulfite reductase, a novel coenzyme F420-dependent enzyme, from the methanarchaeon Methanocaldococcus jannaschii (2005), J. Biol. Chem., 280, 38776-38786.
Organisms: Methanocaldococcus jannaschii
Substrates and products: sulfite + reduced F420 -> sulfide + oxidized F420
Activators (+): coenzyme F420
KM: 0.0122 mM for sulfite (within a sulfite concentration range of 0.0014-0.3 mM and with a fixed reduced F420 concentration of 0.04 mM); 0.021 mM for reduced F420 (at a fixed sulfite concentration of 0.29 mM and within a reduced F420 concentration range of 0.004-0.06 mM)
Specific activity: 0.0013 µmol/min/mg (in 50 mM potassium phosphate buffer (pH 7), 0.044 mM reduced F420, and 1.5 mM sodium sulfite, from cell extract); 0.0182 µmol/min/mg (in 50 mM potassium phosphate buffer (pH 7), 0.044 mM reduced F420, and 1.5 mM sodium sulfite, after 14fold purification)
Molecular weight: 70000 Da (SDS-PAGE); 350000 Da (gel filtration)
pH optimum: 7
Temperature optimum: 95 °C
Purification: phenyl-Sepharose chromatography, F420-Sepharose chromatography and QAE-Sephadex gel filtration
Names used: coenzyme F420-dependent sulfite reductase; Fsr; sulfite reductase

Zeng, J.; Wang, M.; Zhang, X.; Wang, Y.; Ai, C.; Liu, J.; Qiu, G. Expression, purification and characterization of the sulfite reductase hemo-subunit, SiR-HP, from Acidithiobacillus ferrooxidans (2008), Biotechnol. Lett., 30, 1239-1244.
Organisms: Acidithiobacillus ferrooxidans
Natural substrates and products: hydrogen sulfide + 3 NADP+ + 3 H2O -> sulfite + 3 NADPH + 3 H+
Cofactors: FAD; FMN; iron-sulfur centre; NADPH; siroheme
Variants: C427A (mutation of the highly conserved cysteine 427, crucial residue for iron-sulfur cluster binding); C433A (mutation of the highly conserved cysteine 427, crucial residue for iron-sulfur cluster binding); C472A (mutation of the highly conserved cysteine 427, crucial residue for iron-sulfur cluster binding); C476A (mutation of the highly conserved cysteine 427, crucial residue for iron-sulfur cluster binding)
Subunits: x * 60000, determined by SDS-PAGE
Molecular weight: 60000 Da (determined by SDS-PAGE)
Cloning: the sulfite reductase hemo-subunit is cloned into the vector pLM1 for expression in Escherichia coli BL21DE3 cells
Purification: using a His-Trap column
Names used: SIR; SIR-HP; sulfite reductase; sulfite reductase hemo-subunit

Cordente, A.G.; Heinrich, A.; Pretorius, I.S.; Swiegers, J.H. Isolation of sulfite reductase variants of a commercial wine yeast with significantly reduced hydrogen sulfide production (2009), FEMS Yeast Res., 9, 446-459.
Organisms: Saccharomyces cerevisiae
Protein: allele 1, subunit beta, MET5, subunit alpha, MET10; allele 2, subunit beta, MET5, subunit alpha, MET10
Natural substrates and products: hydrogen sulfide + NADP+ + H2O -> sulfite + NADPH + H+
Cofactors: FAD; FMN; iron-sulfur centre; NADPH; siroheme
Variants: A979T (Met5p mutant); E1356K (Met5p mutant); E929K (Met10p mutant); G1115D (Met5p mutant); L606F (Met10p mutant); T990I (Met10p mutant); T997I (Met10p mutant); W59X (Met10p mutant); W841X (Met10p mutant)
Subunits: heterotetramer (two alpha- and two beta-subunits, encoded by the MET10 and MET5 gene, respectively)
Cloning: the MET5 and Met10 coding sequences are cloned into the vector pGEM-T-easy and subsequently into the centromeric Saccharomyces cerevisiae expression plasmid pRS416
Application: brewing (mutations in the sulfite reductase genes, MET5 and MET10, are responsible for low H2S phenotypes, yeast strains with reduced H2S production offer promising solutions to H2S-related taints generated during wine production)
Names used: sulfite reductase